# RmgR regulon

Organism: Oceanobacillus iheyensis HTE831
Source: RegPrecise 3
Regulator type: Transcription factor
Regulation mode: activator
Size: 7 genes in 1 operons
Method: comparative genomics reconstruction; positions are relative to the first gene's start codon

Regulated operons:
Operon yteP-ytcP-pglR-xylB-rhiN2-yteS-rhgT
  Site: TCAATT-(12)-TCATTA at -169 (score 6.7)
  yteP (OB2090): Predicted unsaturated rhamnogalacturonyl ABC transporter, permease component 1
  ytcP (OB2089): Predicted unsaturated rhamnogalacturonyl ABC transporter, permease component 2
  pglR (OB2088): Polygalacturonase
  xylB (OB2087): Beta-xylosidase (EC 3.2.1.37)
  rhiN2 (OB2086): Rhamnogalacturonyl hydrolase (EC 3.2.1.172)
  yteS (OB2085): putative lipoprotein required for rhamnogalaturonan degradation
  rhgT (OB2084): Rhamnogalacturonan acetylesterase

Biological process: Rhamnogalacturonides utilization
Regulator family: AraC
Regulator locus tag: OB2093
Regulog: RmgR - Bacillales
